Caption: Mechanism of the PM-induced inflammatory response in the lungs (schematic). PM initially triggers oxidative stress to generate ROS and then activates the MAPK pathway. ERK, JNK and p38 MAPK further activate the NF-κB pathway to induce expression of the pro-inflammatory proteins IL-1β, IL-6, IL-8, MMP-9 and COX-2 and infiltration of inflammatory cells in lung tissues. NAC, N-acetylcysteine; PM, particulate matter; ROS, reactive oxygen species.
Paper: Urban particulate matter triggers lung inflammation via the ROS-MAPK-NF-κB signaling pathway. Jian Wang, et al. J Thorac Dis. 2017 Nov;9(11):4398-4412. PMC5721041, F8
Pathway figure: Mechanism of the PM-induced inflammatory response in the lungs (schematic)
